Caption: Regulation of TIA biosynthetic pathways by transcription factors in Catharanthus roseus. Various structural genes (marked in blue) in TIA biosynthetic pathway are regulated by different transcription factors (TFs). ORCAs are believed to be key regulators that directly bind to the promoters of structural genes involved in TIA biosynthesis. Several TFs such as WRKYs not only control the expression of structural genes but also regulate the expression of other TFs including MYC2, ORCAs, ZCTs, etc. Some TFs such as MYC2 could not directly regulate the expression of structural genes in biosynthetic pathways. Therefore, these TFs form a transcriptional regulatory network for TIA biosynthetic pathways. Among them, some TFs, such as BIS2, ZCT2 and WRKY2 (marked in green), are negative regulators, whereas most TFs (marked in red) are positively regulate TIA biosynthesis. DXS, 1-deoxy-d-xylulose 5-phosphate synthase; G10H, geraniol 10-hydroxylase; CPR, cytochrome P450 reductase; LAMT, loganic acid methyltransferase; SLS, secologanin synthase; STR, strictosidine synthase; SGD, strictosidine β-d-glucosidase; CR, cathenamine reductases; T16H2, tabersonine 16-hydroxylase 2; 16OMT, 16-hydroxytabersonine-16-O-methyltransferase; T3O, tabersonine 3-oxygenase; T3R, tabersonine 3-reductase; NMT, N-methyltransferase; D4H, desacetoxyvindoline 4-hydroxylase; DAT, acetyl CoA: deacetylvindoline 4-O-acetyltransferase.
Paper: Transcriptional Regulation and Transport of Terpenoid Indole Alkaloid in Catharanthus roseus: Exploration of New Research Directions. Jiaqi Liu, et al. Int J Mol Sci. 2017 Jan;18(1):53. PMC5297688, Figure 2
Pathway figure: Regulation of TIA biosynthetic pathways by transcription factors in Catharanthus roseus
